# RNA-binding protein
KEGG ortholog K07569
Symbol: gar1
